A compound

Properties
Formula: C17H23NO3
Exact mass: 289.1678
Mol weight: 289.37

Reactions
Tropine + Phenyllactylglucose <=> this compound + D-Glucose (R08432, EC 2.4.1.400, 2.3.1.-)
this compound + [Reduced NADPH---hemoprotein reductase] + Oxygen <=> Hyoscyamine aldehyde + [Oxidized NADPH---hemoprotein reductase] + 2 H2O (R12954, EC 1.14.14.195)
this compound + [Reduced NADPH---hemoprotein reductase] + Oxygen <=> 3-Hydroxylittorine + [Oxidized NADPH---hemoprotein reductase] + H2O (R13503, EC 1.14.14.195)

Pathways
Tropane, piperidine and pyridine alkaloid biosynthesis (map00960)
Biosynthesis of alkaloids derived from ornithine, lysine and nicotinic acid (map01064)
Metabolic pathways (map01100)
Biosynthesis of secondary metabolites (map01110)

Classification
Phytochemical compounds > Alkaloids > Alkaloids derived from ornithine > Tropane alkaloids

The compound described above: Littorine
KEGG compound C10860

Cross-references
CAS: 21956-47-8
PubChem: 13043
ChEBI: 6506
KNApSAcK: C00002295
J-GLOBAL: J15.896H
